Equation: daunorubicin(in) + ATP + H2O = daunorubicin(out) + ADP + phosphate + H(+)
Participants:
- daunorubicin [daunorubicin(1+)] (inside): CHEBI:64677; formula C27H30NO10, charge 1; SMILES COc1cccc2c1C(=O)c1c(O)c3c(c(O)c1C2=O)C[C@@](O)(C(C)=O)C[C@@H]3O[C@H]1C[C@H]([NH3+])[C@H](O)[C@H](C)O1
- ATP [ATP(4−)]: CHEBI:30616; formula C10H12N5O13P3, charge -4; SMILES Nc1ncnc2c1ncn2[C@@H]1O[C@H](COP(=O)([O-])OP(=O)([O-])OP(=O)([O-])[O-])[C@@H](O)[C@H]1O
- H2O [water]: CHEBI:15377; formula H2O, charge 0; SMILES O
- daunorubicin [daunorubicin(1+)] (outside): CHEBI:64677; formula C27H30NO10, charge 1; SMILES COc1cccc2c1C(=O)c1c(O)c3c(c(O)c1C2=O)C[C@@](O)(C(C)=O)C[C@@H]3O[C@H]1C[C@H]([NH3+])[C@H](O)[C@H](C)O1
- ADP [ADP(3−)]: CHEBI:456216; formula C10H12N5O10P2, charge -3; SMILES Nc1ncnc2c1ncn2[C@@H]1O[C@H](COP(=O)([O-])OP(=O)([O-])[O-])[C@@H](O)[C@H]1O
- phosphate [hydrogenphosphate]: CHEBI:43474; formula HO4P, charge -2; SMILES O=P([O-])([O-])O
- H(+) [hydron]: CHEBI:15378; formula H, charge 1; SMILES [H+]
Reaction SMILES (left to right): COC1=C2C(=O)C3=C(O)C4=C(C[C@@](O)(C(C)=O)C[C@@H]4O[C@H]4C[C@H]([NH3+])[C@H](O)[C@H](C)O4)C(O)=C3C(=O)C2=CC=C1.NC1=NC=NC2=C1N=CN2[C@@H]1O[C@H](COP(=O)([O-])OP(=O)([O-])OP(=O)([O-])[O-])[C@@H](O)[C@H]1O.[H]O[H]>>COC1=C2C(=O)C3=C(O)C4=C(C[C@@](O)(C(C)=O)C[C@@H]4O[C@H]4C[C@H]([NH3+])[C@H](O)[C@H](C)O4)C(O)=C3C(=O)C2=CC=C1.NC1=NC=NC2=C1N=CN2[C@@H]1O[C@H](COP(=O)([O-])OP(=O)([O-])[O-])[C@@H](O)[C@H]1O.O=P([O-])([O-])O.[H+]
Status: approved, transport across a membrane, chemically balanced.

Enzymes curated in Swiss-Prot (12 proteins, 8 organisms):
- Homo sapiens (Human): ABCC1 (P33527; physiological direction left-to-right; experimental; PMID:9281595); ABCB5 (Q2M3G0; physiological direction left-to-right; experimental; PMID:22306008)
- Bos taurus (Bovine): ABCC1 (Q8HXQ5; physiological direction left-to-right; by similarity)
- Canis lupus familiaris (Dog) (Canis familiaris): ABCC1 (Q6UR05; physiological direction left-to-right; by similarity)
- Macaca fascicularis (Crab-eating macaque) (Cynomolgus monkey): ABCC1 (Q864R9; physiological direction left-to-right; by similarity)
- Mus musculus (Mouse): Abcb5 (B5X0E4; physiological direction left-to-right; by similarity); Abcc1 (O35379; physiological direction left-to-right; by similarity)
- Rattus norvegicus (Rat): Abcc1 (Q8CG09; physiological direction left-to-right; by similarity)
- Streptomyces coeruleorubidus: drrA1 (P0DXG8; physiological direction left-to-right; curator inference; PMID:39375957); drrA2 (P0DXU5; physiological direction left-to-right; curator inference; PMID:39375957); drrA3 (P0DXU7; physiological direction left-to-right; curator inference; PMID:39375957)
- Streptomyces peucetius: drrA (P32010; curator inference; PMID:9006006)

Literature: PMID:9281595

Enzyme classification: EC 7.6.2.2, ABC-type xenobiotic transporter
Gene Ontology function: GO:0008559 ABC-type xenobiotic transporter activity
Rhea entry RHEA:33147.
